# Levomethadyl acetate (USAN)
KEGG drug D04716
Also called: Levacetylmethadol (INN)

Properties
* Formula: C23H31NO2
* Exact mass: 353.2355
* Mol weight: 353.50

Efficacy
* Analgesic (narcotic), Opioid receptor agonist

Targets
* OPRM1

Pathways of the targets
* Neuroactive ligand-receptor interaction (hsa04080)
* Morphine addiction (hsa05032)

Metabolism
* Enzyme: CYP3A4

Class
* Neuropsychiatric agent
* DG01564  Opioid receptor agonist
* DG01563  mu-Opioid receptor agonist
* Analgesic
* DG01984  Opioid analgesics
* Metabolizing enzyme substrate
* DG01633  CYP3A/CYP3A4 substrate
* DG02913  CYP3A4 substrate

Classification
* Anatomical Therapeutic Chemical (ATC) classification > N NERVOUS SYSTEM > N07 OTHER NERVOUS SYSTEM DRUGS > N07B DRUGS USED IN ADDICTIVE DISORDERS > N07BC Drugs used in opioid dependence > N07BC03 Levacetylmethadol
* Drug groups > Neuropsychiatric agent > DG01564  Opioid receptor agonist > DG01563  mu-Opioid receptor agonist > DG01000  Levacetylmethadol
* Drug groups > Analgesic > DG01984  Opioid analgesics > DG01000  Levacetylmethadol
* Drug groups > Metabolizing enzyme substrate > DG01633  CYP3A/CYP3A4 substrate > DG02913  CYP3A4 substrate > DG01000  Levacetylmethadol
* Target-based classification of drugs > G Protein-coupled receptors > Rhodopsin family > Opioid > OPRM1
* Drug metabolizing enzymes and transporters [br08309.html] > Drug metabolizing enzymes

Comment
* Same as: C08012
* ATC code: N07BC03
* Chemical structure group: DG01000

Cross-references
* CAS: 1477-40-3
* PubChem: 47206541
* ChEBI: 6441
* LigandBox: D04716
* J-GLOBAL: J41.405K
